A pathway curated in 9 organisms.

Sub-pathway: hypotaurine from L-cysteine
Step 1 of 2:
- Cysteine dioxygenase type 1 (EC 1.13.11.20), 6 proteins: L-cysteine + O2 = 3-sulfino-L-alanine + H(+)
- Cysteine dioxygenase (EC 1.13.11.20), 2 proteins: L-cysteine + O2 = 3-sulfino-L-alanine + H(+)
- Cysteine dioxygenase 1 (EC 1.13.11.20), 1 protein: L-cysteine + O2 = 3-sulfino-L-alanine + H(+)
Step 2 of 2:
- Cysteine sulfinic acid decarboxylase (EC 4.1.1.29, 4.1.1.11), 3 proteins: L-aspartate + H(+) = beta-alanine + CO2; 3-sulfino-L-alanine + H(+) = hypotaurine + CO2; L-cysteate + H(+) = taurine + CO2

Pathway: taurine biosynthesis (organosulfur biosynthesis).
